A KEGG module

Reaction steps
(1) UDP-N-acetyl-alpha-D-glucosamine => UDP-2-acetamido-2,6-dideoxy-beta-L-arabino-hexos-4-ulose. UDP-N-acetyl-alpha-D-glucosamine <=> UDP-2-acetamido-2,6-dideoxy-beta-L-arabino-hexos-4-ulose + H2O (R09697, EC 4.2.1.115); catalysed by UDP-N-acetylglucosamine 4,6-dehydratase (pseB, fnlA, K15894).
(2) UDP-2-acetamido-2,6-dideoxy-beta-L-arabino-hexos-4-ulose => UDP-4-amino-4,6-dideoxy-N-acetyl-beta-L-altrosamine. UDP-4-amino-4,6-dideoxy-N-acetyl-beta-L-altrosamine + 2-Oxoglutarate <=> UDP-2-acetamido-2,6-dideoxy-beta-L-arabino-hexos-4-ulose + L-Glutamate (R09825, EC 2.6.1.92); catalysed by UDP-4-amino-4,6-dideoxy-L-N-acetyl-beta-L-altrosamine transaminase (pseC, K15895).
(3) UDP-4-amino-4,6-dideoxy-N-acetyl-beta-L-altrosamine => UDP-2,4-bis(acetamido)-2,4,6-trideoxy-beta-L-altropyranose. UDP-4-amino-4,6-dideoxy-N-acetyl-beta-L-altrosamine + Acetyl-CoA <=> UDP-2,4-bis(acetamido)-2,4,6-trideoxy-beta-L-altropyranose + CoA (R09842, EC 2.3.1.202); catalysed by UDP-4-amino-4,6-dideoxy-N-acetyl-beta-L-altrosamine N-acetyltransferase (pseH, K15896).
(4) UDP-2,4-bis(acetamido)-2,4,6-trideoxy-beta-L-altropyranose => 2,4-Bis(acetamido)-2,4,6-trideoxy-beta-L-altropyranose. UDP-2,4-bis(acetamido)-2,4,6-trideoxy-beta-L-altropyranose + H2O <=> 2,4-Bis(acetamido)-2,4,6-trideoxy-beta-L-altropyranose + UDP (R09834, EC 3.6.1.57); catalysed by UDP-2,4-diacetamido-2,4,6-trideoxy-beta-L-altropyranose hydrolase (pseG, K15897).
(5) 2,4-Bis(acetamido)-2,4,6-trideoxy-beta-L-altropyranose => Pseudaminic acid. 2,4-Bis(acetamido)-2,4,6-trideoxy-beta-L-altropyranose + Phosphoenolpyruvate + H2O <=> Pseudaminic acid + Orthophosphate (R09841, EC 2.5.1.97); catalysed by pseudaminic acid synthase (pseI, neuB3, K15898).
(6) Pseudaminic acid => CMP-pseudaminic acid. Pseudaminic acid + CTP <=> CMP-pseudaminic acid + Diphosphate (R09843, EC 2.7.7.81); catalysed by pseudaminic acid cytidylyltransferase (pseF, K15899).

Required orthologs, block by block
(1) UDP-N-acetylglucosamine 4,6-dehydratase (pseB, fnlA, K15894)
(2) UDP-4-amino-4,6-dideoxy-L-N-acetyl-beta-L-altrosamine transaminase (pseC, K15895)
(3) UDP-4-amino-4,6-dideoxy-N-acetyl-beta-L-altrosamine N-acetyltransferase (pseH, K15896)
(4) UDP-2,4-diacetamido-2,4,6-trideoxy-beta-L-altropyranose hydrolase (pseG, K15897)
(5) pseudaminic acid synthase (pseI, neuB3, K15898)
(6) pseudaminic acid cytidylyltransferase (pseF, K15899)

Logical definition
K15894 K15895 K15896 K15897 K15898 K15899

The module described above: CMP-Pse5Ac7Ac biosynthesis, UDP-GlcNAc => CMP-Pse5Ac7Ac
KEGG module M01007
Type: Pathway module

Pathways
  O-Antigen nucleotide sugar biosynthesis (map00541)
  Metabolic pathways (map01100)
  Biosynthesis of nucleotide sugars (map01250)
